ALDH7A1 (aldehyde dehydrogenase 7 family, member A1)
Signalling relations curated in SPIKE. Organism: Homo sapiens.

Interacts with: RECQL5 (IP) [PMID 16169070]